Type: peptide

Targets:
RXFP4 [RXFP4] (agonist, partial agonist; pIC50 7.4; human; PMID 24188028)
RXFP4 [RXFP4] (agonist, partial agonist; pKi 6.3; human; PMID 24188028)

Ligand: minimised INSL5 analogue 7